PathWhiz transport with no transporter recorded (Bos taurus)

PC(20:4(8Z,11Z,14Z,17Z)/24:1(15Z)): Endoplasmic Reticulum Membrane <=> Mitochondrial membrane
PE(20:5(5Z,8Z,11Z,14Z,17Z)/20:5(5Z,8Z,11Z,14Z,17Z)): Mitochondrial Inner Membrane => Mitochondrial membrane
PE(20:5(5Z,8Z,11Z,14Z,17Z)/20:5(5Z,8Z,11Z,14Z,17Z)): Endoplasmic Reticulum Membrane => Mitochondrial membrane
PC(20:5(5Z,8Z,11Z,14Z,17Z)/20:5(5Z,8Z,11Z,14Z,17Z)): Endoplasmic Reticulum Membrane <=> Mitochondrial membrane
PE(20:5(5Z,8Z,11Z,14Z,17Z)/22:0): Mitochondrial Inner Membrane => Mitochondrial membrane
PE(20:5(5Z,8Z,11Z,14Z,17Z)/22:0): Endoplasmic Reticulum Membrane => Mitochondrial membrane
PC(20:5(5Z,8Z,11Z,14Z,17Z)/22:0): Endoplasmic Reticulum Membrane <=> Mitochondrial membrane
PE(20:5(5Z,8Z,11Z,14Z,17Z)/22:1(13Z)): Mitochondrial Inner Membrane => Mitochondrial membrane
PE(20:5(5Z,8Z,11Z,14Z,17Z)/22:1(13Z)): Endoplasmic Reticulum Membrane => Mitochondrial membrane
PC(20:5(5Z,8Z,11Z,14Z,17Z)/22:1(13Z)): Endoplasmic Reticulum Membrane <=> Mitochondrial membrane
PE(20:5(5Z,8Z,11Z,14Z,17Z)/22:2(13Z,16Z)): Mitochondrial Inner Membrane => Mitochondrial membrane
PE(20:5(5Z,8Z,11Z,14Z,17Z)/22:2(13Z,16Z)): Endoplasmic Reticulum Membrane => Mitochondrial membrane
PC(20:5(5Z,8Z,11Z,14Z,17Z)/22:2(13Z,16Z)): Endoplasmic Reticulum Membrane <=> Mitochondrial membrane
PE(20:5(5Z,8Z,11Z,14Z,17Z)/22:4(7Z,10Z,13Z,16Z)): Mitochondrial Inner Membrane => Mitochondrial membrane
PE(20:5(5Z,8Z,11Z,14Z,17Z)/22:4(7Z,10Z,13Z,16Z)): Endoplasmic Reticulum Membrane => Mitochondrial membrane
PC(20:5(5Z,8Z,11Z,14Z,17Z)/22:4(7Z,10Z,13Z,16Z)): Endoplasmic Reticulum Membrane <=> Mitochondrial membrane
PE(20:5(5Z,8Z,11Z,14Z,17Z)/22:5(4Z,7Z,10Z,13Z,16Z)): Mitochondrial Inner Membrane => Mitochondrial membrane
PE(20:5(5Z,8Z,11Z,14Z,17Z)/22:5(4Z,7Z,10Z,13Z,16Z)): Endoplasmic Reticulum Membrane => Mitochondrial membrane
PC(20:5(5Z,8Z,11Z,14Z,17Z)/22:5(4Z,7Z,10Z,13Z,16Z)): Endoplasmic Reticulum Membrane <=> Mitochondrial membrane
PE(20:5(5Z,8Z,11Z,14Z,17Z)/22:5(7Z,10Z,13Z,16Z,19Z)): Mitochondrial Inner Membrane => Mitochondrial membrane
PE(20:5(5Z,8Z,11Z,14Z,17Z)/22:5(7Z,10Z,13Z,16Z,19Z)): Endoplasmic Reticulum Membrane => Mitochondrial membrane
PC(20:5(5Z,8Z,11Z,14Z,17Z)/22:5(7Z,10Z,13Z,16Z,19Z)): Endoplasmic Reticulum Membrane <=> Mitochondrial membrane
PE(20:5(5Z,8Z,11Z,14Z,17Z)/22:6(4Z,7Z,10Z,13Z,16Z,19Z)): Mitochondrial Inner Membrane => Mitochondrial membrane
PE(20:5(5Z,8Z,11Z,14Z,17Z)/22:6(4Z,7Z,10Z,13Z,16Z,19Z)): Endoplasmic Reticulum Membrane => Mitochondrial membrane
PC(20:5(5Z,8Z,11Z,14Z,17Z)/22:6(4Z,7Z,10Z,13Z,16Z,19Z)): Endoplasmic Reticulum Membrane <=> Mitochondrial membrane
PE(20:5(5Z,8Z,11Z,14Z,17Z)/24:0): Mitochondrial Inner Membrane => Mitochondrial membrane
PE(20:5(5Z,8Z,11Z,14Z,17Z)/24:0): Endoplasmic Reticulum Membrane => Mitochondrial membrane
PC(20:5(5Z,8Z,11Z,14Z,17Z)/24:0): Endoplasmic Reticulum Membrane <=> Mitochondrial membrane
PE(20:5(5Z,8Z,11Z,14Z,17Z)/24:1(15Z)): Mitochondrial Inner Membrane => Mitochondrial membrane
PE(20:5(5Z,8Z,11Z,14Z,17Z)/24:1(15Z)): Endoplasmic Reticulum Membrane => Mitochondrial membrane
PC(20:5(5Z,8Z,11Z,14Z,17Z)/24:1(15Z)): Endoplasmic Reticulum Membrane <=> Mitochondrial membrane
PE(22:0/22:0): Mitochondrial Inner Membrane => Mitochondrial membrane
PE(22:0/22:0): Endoplasmic Reticulum Membrane => Mitochondrial membrane
PC(22:0/22:0): Endoplasmic Reticulum Membrane <=> Mitochondrial membrane
PE(22:0/22:1(13Z)): Mitochondrial Inner Membrane => Mitochondrial membrane
PE(22:0/22:1(13Z)): Endoplasmic Reticulum Membrane => Mitochondrial membrane
PC(22:0/22:1(13Z)): Endoplasmic Reticulum Membrane <=> Mitochondrial membrane
PE(22:0/22:2(13Z,16Z)): Mitochondrial Inner Membrane => Mitochondrial membrane
PE(22:0/22:2(13Z,16Z)): Endoplasmic Reticulum Membrane => Mitochondrial membrane
PC(22:0/22:2(13Z,16Z)): Endoplasmic Reticulum Membrane <=> Mitochondrial membrane
PE(22:0/22:4(7Z,10Z,13Z,16Z)): Mitochondrial Inner Membrane => Mitochondrial membrane
PE(22:0/22:4(7Z,10Z,13Z,16Z)): Endoplasmic Reticulum Membrane => Mitochondrial membrane
PC(22:0/22:4(7Z,10Z,13Z,16Z)): Endoplasmic Reticulum Membrane <=> Mitochondrial membrane
PE(22:0/22:5(4Z,7Z,10Z,13Z,16Z)): Mitochondrial Inner Membrane => Mitochondrial membrane
PE(22:0/22:5(4Z,7Z,10Z,13Z,16Z)): Endoplasmic Reticulum Membrane => Mitochondrial membrane
PC(22:0/22:5(4Z,7Z,10Z,13Z,16Z)): Endoplasmic Reticulum Membrane <=> Mitochondrial membrane
PE(22:0/22:5(7Z,10Z,13Z,16Z,19Z)): Mitochondrial Inner Membrane => Mitochondrial membrane
PE(22:0/22:5(7Z,10Z,13Z,16Z,19Z)): Endoplasmic Reticulum Membrane => Mitochondrial membrane
PC(22:0/22:5(7Z,10Z,13Z,16Z,19Z)): Endoplasmic Reticulum Membrane <=> Mitochondrial membrane
PE(22:0/22:6(4Z,7Z,10Z,13Z,16Z,19Z)): Mitochondrial Inner Membrane => Mitochondrial membrane
PE(22:0/22:6(4Z,7Z,10Z,13Z,16Z,19Z)): Endoplasmic Reticulum Membrane => Mitochondrial membrane
PC(22:0/22:6(4Z,7Z,10Z,13Z,16Z,19Z)): Endoplasmic Reticulum Membrane <=> Mitochondrial membrane
PE(22:0/24:0): Mitochondrial Inner Membrane => Mitochondrial membrane
PE(22:0/24:0): Endoplasmic Reticulum Membrane => Mitochondrial membrane
PC(22:0/24:0): Endoplasmic Reticulum Membrane <=> Mitochondrial membrane
PE(22:0/24:1(15Z)): Mitochondrial Inner Membrane => Mitochondrial membrane
PE(22:0/24:1(15Z)): Endoplasmic Reticulum Membrane => Mitochondrial membrane
PC(22:0/24:1(15Z)): Endoplasmic Reticulum Membrane <=> Mitochondrial membrane
PE(22:1(13Z)/22:1(13Z)): Mitochondrial Inner Membrane => Mitochondrial membrane
PE(22:1(13Z)/22:1(13Z)): Endoplasmic Reticulum Membrane => Mitochondrial membrane
PC(22:1(13Z)/22:1(13Z)): Endoplasmic Reticulum Membrane <=> Mitochondrial membrane
PE(22:1(13Z)/22:2(13Z,16Z)): Mitochondrial Inner Membrane => Mitochondrial membrane
PE(22:1(13Z)/22:2(13Z,16Z)): Endoplasmic Reticulum Membrane => Mitochondrial membrane
PC(22:1(13Z)/22:2(13Z,16Z)): Endoplasmic Reticulum Membrane <=> Mitochondrial membrane
PE(22:1(13Z)/22:4(7Z,10Z,13Z,16Z)): Mitochondrial Inner Membrane => Mitochondrial membrane
PE(22:1(13Z)/22:4(7Z,10Z,13Z,16Z)): Endoplasmic Reticulum Membrane => Mitochondrial membrane
PC(22:1(13Z)/22:4(7Z,10Z,13Z,16Z)): Endoplasmic Reticulum Membrane <=> Mitochondrial membrane
PE(22:1(13Z)/22:5(4Z,7Z,10Z,13Z,16Z)): Mitochondrial Inner Membrane => Mitochondrial membrane
PE(22:1(13Z)/22:5(4Z,7Z,10Z,13Z,16Z)): Endoplasmic Reticulum Membrane => Mitochondrial membrane
PC(22:1(13Z)/22:5(4Z,7Z,10Z,13Z,16Z)): Endoplasmic Reticulum Membrane <=> Mitochondrial membrane
PE(22:1(13Z)/22:5(7Z,10Z,13Z,16Z,19Z)): Mitochondrial Inner Membrane => Mitochondrial membrane
PE(22:1(13Z)/22:5(7Z,10Z,13Z,16Z,19Z)): Endoplasmic Reticulum Membrane => Mitochondrial membrane
PC(22:1(13Z)/22:5(7Z,10Z,13Z,16Z,19Z)): Endoplasmic Reticulum Membrane <=> Mitochondrial membrane
PE(22:1(13Z)/22:6(4Z,7Z,10Z,13Z,16Z,19Z)): Mitochondrial Inner Membrane => Mitochondrial membrane
PE(22:1(13Z)/22:6(4Z,7Z,10Z,13Z,16Z,19Z)): Endoplasmic Reticulum Membrane => Mitochondrial membrane
PC(22:1(13Z)/22:6(4Z,7Z,10Z,13Z,16Z,19Z)): Endoplasmic Reticulum Membrane <=> Mitochondrial membrane
PE(22:1(13Z)/24:0): Mitochondrial Inner Membrane => Mitochondrial membrane
PE(22:1(13Z)/24:0): Endoplasmic Reticulum Membrane => Mitochondrial membrane
PC(22:1(13Z)/24:0): Endoplasmic Reticulum Membrane <=> Mitochondrial membrane
PE(22:1(13Z)/24:1(15Z)): Mitochondrial Inner Membrane => Mitochondrial membrane
PE(22:1(13Z)/24:1(15Z)): Endoplasmic Reticulum Membrane => Mitochondrial membrane
PC(22:1(13Z)/24:1(15Z)): Endoplasmic Reticulum Membrane <=> Mitochondrial membrane
PE(22:2(13Z,16Z)/22:2(13Z,16Z)): Mitochondrial Inner Membrane => Mitochondrial membrane
PE(22:2(13Z,16Z)/22:2(13Z,16Z)): Endoplasmic Reticulum Membrane => Mitochondrial membrane
PC(22:2(13Z,16Z)/22:2(13Z,16Z)): Endoplasmic Reticulum Membrane <=> Mitochondrial membrane
PE(22:2(13Z,16Z)/22:4(7Z,10Z,13Z,16Z)): Mitochondrial Inner Membrane => Mitochondrial membrane
PE(22:2(13Z,16Z)/22:4(7Z,10Z,13Z,16Z)): Endoplasmic Reticulum Membrane => Mitochondrial membrane
PC(22:2(13Z,16Z)/22:4(7Z,10Z,13Z,16Z)): Endoplasmic Reticulum Membrane <=> Mitochondrial membrane
PE(22:2(13Z,16Z)/22:5(4Z,7Z,10Z,13Z,16Z)): Mitochondrial Inner Membrane => Mitochondrial membrane
PE(22:2(13Z,16Z)/22:5(4Z,7Z,10Z,13Z,16Z)): Endoplasmic Reticulum Membrane => Mitochondrial membrane
PC(22:2(13Z,16Z)/22:5(4Z,7Z,10Z,13Z,16Z)): Endoplasmic Reticulum Membrane <=> Mitochondrial membrane
PE(22:2(13Z,16Z)/22:5(7Z,10Z,13Z,16Z,19Z)): Mitochondrial Inner Membrane => Mitochondrial membrane
PE(22:2(13Z,16Z)/22:5(7Z,10Z,13Z,16Z,19Z)): Endoplasmic Reticulum Membrane => Mitochondrial membrane
PC(22:2(13Z,16Z)/22:5(7Z,10Z,13Z,16Z,19Z)): Endoplasmic Reticulum Membrane <=> Mitochondrial membrane
PE(22:2(13Z,16Z)/22:6(4Z,7Z,10Z,13Z,16Z,19Z)): Mitochondrial Inner Membrane => Mitochondrial membrane
PE(22:2(13Z,16Z)/22:6(4Z,7Z,10Z,13Z,16Z,19Z)): Endoplasmic Reticulum Membrane => Mitochondrial membrane